# coaE-zapD-yacG

Organism: Escherichia coli K-12 MG1655
Source: RegulonDB 14.5
Location: 111649-113219, reverse strand
Promoter sequences: the transcription start is the capital letter

Genes in order:
1. coaE (b0103): dephospho-CoA kinase
2. zapD (b0102): cell division factor ZapD
3. yacG (b0101): DNA gyrase inhibitor YacG

Transcription units:
- coaE, zapD, yacG. Weak evidence.
- yacG, from promoter yacGp. Weak evidence, PMID 16862137.
